Organism: Yersinia pseudotuberculosis serotype O:1b (strain IP 31758)

Sub-pathway: L-histidine from 5-phospho-alpha-D-ribose 1-diphosphate
Step 1 of 9: ATP phosphoribosyltransferase, gene hisG (YpsIP31758_2428), UniProt A7FJG9, EC 2.4.2.17
  1-(5-phospho-beta-D-ribosyl)-ATP + diphosphate = 5-phospho-alpha-D-ribose 1-diphosphate + ATP [RHEA:18473]
  Cofactors: Mg(2+)
  Regulation: Feedback inhibited by histidine.
  Location: Cytoplasm
  Function: Catalyzes the condensation of ATP and 5-phosphoribose 1-diphosphate to form N'-(5'-phosphoribosyl)-ATP (PR-ATP). Has a crucial role in the pathway because the rate of histidine biosynthesis seems to be controlled primarily by regulation of HisG enzymatic activity.
  Evidence for the pathway: by sequence model
Step 4 of 9: 1-(5-phosphoribosyl)-5-[(5-phosphoribosylamino)methylideneamino] imidazole-4-carboxamide isomerase, gene hisA (YpsIP31758_2433), UniProt A7FJH4, EC 5.3.1.16
  1-(5-phospho-beta-D-ribosyl)-5-[(5-phospho-beta-D-ribosylamino)methylideneamino]imidazole-4-carboxamide = 5-[(5-phospho-1-deoxy-D-ribulos-1-ylimino)methylamino]-1-(5-phospho-beta-D-ribosyl)imidazole-4-carboxamide [RHEA:15469]
  Location: Cytoplasm
  Evidence for the pathway: by sequence model
Step 5 of 9: Imidazole glycerol phosphate synthase subunit HisF, gene hisF (YpsIP31758_2434), UniProt A7FJH5, EC 4.3.2.10
  5-[(5-phospho-1-deoxy-D-ribulos-1-ylimino)methylamino]-1-(5-phospho-beta-D-ribosyl)imidazole-4-carboxamide + L-glutamine = D-erythro-1-(imidazol-4-yl)glycerol 3-phosphate + 5-amino-1-(5-phospho-beta-D-ribosyl)imidazole-4-carboxamide + L-glutamate + H(+) [RHEA:24793]
  Location: Cytoplasm
  Evidence for the pathway: by sequence model
Step 7 of 9: Histidinol-phosphate aminotransferase, gene hisC (YpsIP31758_2430), UniProt A7FJH1, EC 2.6.1.9
  L-histidinol phosphate + 2-oxoglutarate = 3-(imidazol-4-yl)-2-oxopropyl phosphate + L-glutamate [RHEA:23744]
  Cofactors: pyridoxal 5'-phosphate
  Evidence for the pathway: by sequence model

Pathway: L-histidine biosynthesis (amino-acid biosynthesis) in Yersinia pseudotuberculosis serotype O:1b (strain IP 31758).
